Zeta-crystallin (gene CRYZ, UniProt O97764, BMDBP02250)

Organism: Bos taurus
Type: enzyme
EC: 1.6.5.5
General function: Energy production and conversion
Specific function: Interacts with (AU)-rich elements (ARE) in the 3'-UTR of target mRNA species and enhances their stability. NADPH binding interferes with mRNA binding (By similarity). Has minimal or no quinone reductase activity. Binds strongly to single-stranded DNA.

Associated metabolites
NADPH